thiocyanate (Homo sapiens): relations recorded in Recon X
Pathway Commons derived these pairs by rule from the database's reactions. Any PMIDs belong to those reactions, and may not test the pair.

thiocyanate is produced from 3-mercaptopyruvate [PMID 4828222]; hydrogen cyanide [PMID 1953758, 3526995, 4828222, 9070219, 10506943, 12871026 and 8 more]; hypothiocyanous acid [PMID 9665099, 11013238]; thiosulfate(2-) [PMID 1953758, 9070219].
thiocyanate is used to produce hydrogen cyanide [PMID 1953758, 9070219]; hypothiocyanous acid [PMID 265188, 348097, 352945, 396883, 3349029, 8120219 and 19 more]; thiosulfate(2-) [PMID 1953758, 9070219].
thiocyanate reacts with hydrogen peroxide [PMID 265188, 348097, 352945, 396883, 3349029, 8120219 and 19 more]; hydrogensulfite [PMID 1953758, 9070219].